SEMA3A: pathway-derived functional interactions
Reactome functional interaction network. Organism: Homo sapiens.

SEMA3A acts on [catalysis, same complex, shared input] CDK5, CDK5R1, CRMP1, DPYSL2, DPYSL3, DPYSL4, DPYSL5.
SEMA3A acts on [catalysis] LIMK1, RRAS.
SEMA3A is acted on by [catalysis, same complex, shared input] FES.
SEMA3A is acted on by [catalysis] GSK3B.
SEMA3A is acted on by [expression control] FOS, GATA2, JUNB, SPI1, YY1.
SEMA3A is functionally linked, without direction, to [same complex, shared input] FYN, NRP1, PAK1, PAK2, PAK3, PLXNA1, PLXNA2, PLXNA3, PLXNA4, RAC1, RND1.
SEMA3A is functionally linked, without direction, to [shared input] FARP2.